ebv-miR-BART3-3p
Homo sapiens, miRTarBase

Content: experimentally tested microRNA to target interactions; genes are those of the organism named

Repressed targets with strong evidence (2):
- IPO7 (importin 7): Immunoprecipitaion, Luciferase reporter assay, Microarray, qRT-PCR, Other (site GUACCUGGUGACUUUGUGGUGCA); PMID 20413099
- RAB13 (RAB13, member RAS oncogene family): Immunoprecipitaion, Luciferase reporter assay, Microarray, qRT-PCR, Other; PMID 20413099
